Pathway figure: Myeloid-Derived Suppressor Cells as a Potential Biomarker and Therapeutic Target in COVID-19
Paper: Myeloid-Derived Suppressor Cells as a Potential Biomarker and Therapeutic Target in COVID-19. Marianna Rowlands, et al. Front Immunol. 2021;12:697405. PMC8250151, F1
Text mining of the figure suggests these Homo sapiens genes: CCR2, CCL2, CCL7, JAK2, ARG1, MTOR

Caption: Mechanisms of MDSC-induced immune suppression and development of hyper-inflammation activation in COVID-19. Several mechanisms likely contribute to the MDSC-induced immune suppression and development of hyper-inflammation activation seen in patients with COVID-19. Delayed production of type I interferon leading to enhanced release of monocyte chemoattractants by alveolar epithelial cells leading to sustained recruitment of MDSCs into the lungs. TGFβ and IL-10 release by MDSCs can induce further inflammatory programs in resident (M2) macrophages while recruiting inflammatory monocytes, as well as granulocytes and lymphocytes from circulation. Signaling through activation of Janus kinase (JAK)–signal transducer and activator of transcription (STAT) pathways is necessary for MDSC expansion. Increased HIF1α expression can induce the transcription of inflammation related genes. The effector mechanisms employed by MDSCs to control immune cell subsets depend on the MDSC subtype with PMN-MDSCs mainly use reactive oxygen species (ROS) and arginase I, whereas M-MDSCs use inducible nitric oxide synthase (iNOS) and arginase I to dampen bystander cells. Increased PDL1 expression on recruited macrophages and MDSCs can directly decrease antigen-specific T-cell activation through interactions with the PD-1 receptor on T-cells. Increased signaling through the Galectin-9 and Tim-3 pathway can lead to the inhibition of Th1 or CD8+ T cell responses. Increased production of TGFb, ROS and L-arginine production by MDSC can inhibit the function of NK and CD8+ T cells during disease progression. Activated MDSCs contribute to the COVID-19 cytokine storm by releasing high amounts of pro- inflammatory cytokines.
